Chorismate biosynthesis in Shewanella woodyi (strain ATCC 51908 / MS32)

Class: Metabolic intermediate biosynthesis

Sub-pathway: chorismate from D-erythrose 4-phosphate and phosphoenolpyruvate
Step 2 of 7: 3-dehydroquinate synthase, gene aroB (Swoo_0341), UniProt B1KP72, EC 4.2.3.4
  7-phospho-2-dehydro-3-deoxy-D-arabino-heptonate = 3-dehydroquinate + phosphate [RHEA:21968]
  Cofactors: Co(2+), Zn(2+), NAD(+)
  Location: Cytoplasm
  Evidence for the pathway: by sequence model
Step 3 of 7: 3-dehydroquinate dehydratase, gene aroQ (Swoo_0546), UniProt B1KR25, EC 4.2.1.10
  3-dehydroquinate = 3-dehydroshikimate + H2O [RHEA:21096]
  Function: Catalyzes a trans-dehydration via an enolate intermediate.
  Evidence for the pathway: by sequence model
Step 4 of 7: Shikimate dehydrogenase (NADP(+)), gene aroE (Swoo_0047), UniProt B1KD01, EC 1.1.1.25
  shikimate + NADP(+) = 3-dehydroshikimate + NADPH + H(+) [RHEA:17737]
  Function: Involved in the biosynthesis of the chorismate, which leads to the biosynthesis of aromatic amino acids. Catalyzes the reversible NADPH linked reduction of 3-dehydroshikimate (DHSA) to yield shikimate (SA).
  Evidence for the pathway: by sequence model
Step 5 of 7: Shikimate kinase, gene aroK (Swoo_0340), UniProt B1KP71, EC 2.7.1.71
  shikimate + ATP = 3-phosphoshikimate + ADP + H(+) [RHEA:13121]
  Cofactors: Mg(2+)
  Location: Cytoplasm
  Function: Catalyzes the specific phosphorylation of the 3-hydroxyl group of shikimic acid using ATP as a cosubstrate.
  Evidence for the pathway: by sequence model
Step 6 of 7: 3-phosphoshikimate 1-carboxyvinyltransferase, gene aroA (Swoo_2309), UniProt B1KF47, EC 2.5.1.19
  3-phosphoshikimate + phosphoenolpyruvate => 5-O-(1-carboxyvinyl)-3-phosphoshikimate + phosphate [RHEA:21256]
  Location: Cytoplasm
  Function: Catalyzes the transfer of the enolpyruvyl moiety of phosphoenolpyruvate (PEP) to the 5-hydroxyl of shikimate-3-phosphate (S3P) to produce enolpyruvyl shikimate-3-phosphate and inorganic phosphate.
  Evidence for the pathway: by sequence model
Step 7 of 7: Chorismate synthase, gene aroC (Swoo_3017), UniProt B1KKS1, EC 4.2.3.5
  5-O-(1-carboxyvinyl)-3-phosphoshikimate = chorismate + phosphate [RHEA:21020]
  Cofactors: FMNH2
  Function: Catalyzes the anti-1,4-elimination of the C-3 phosphate and the C-6 proR hydrogen from 5-enolpyruvylshikimate-3-phosphate (EPSP) to yield chorismate, which is the branch point compound that serves as the starting substrate for the three terminal pathways of aromatic amino acid biosynthesis. This reaction introduces a second double bond into the aromatic ring system.
  Evidence for the pathway: by sequence model
